lumacaftor
Homo sapiens, Comparative Toxicogenomics Database, MeSH C569105

Lumacaftor affects the folding of protein mutant form:
- CFTR (PMID 32374624)

Interactions in context:
- CAPN1 protein affects the reaction [lumacaftor binds to CFTR protein mutant form] (PMID 31324722)
- calpain inhibitor 2 promotes the reaction [lumacaftor binds to and affects the folding of CFTR protein mutant form] (PMID 31324722)
- [Colforsin co-treated with lumacaftor] results in increased activity of CFTR protein mutant form (PMID 32374624)
- [ivacaftor co-treated with Colforsin co-treated with lumacaftor] results in increased activity of CFTR protein mutant form (PMID 32374624)
- lumacaftor binds to and affects the folding of CFTR protein mutant form (PMID 31324722)

Effects on cell and tissue processes:
- [[Bicarbonates co-treated with Glutathione co-treated with Ascorbic Acid co-treated with lumacaftor co-treated with ivacaftor] results in increased cilium movement] which results in increased mucus secretion, in Bronchi, Epithelial Cells, Cells, Cultured (PMID 32374624)
